Candidate Homo sapiens genes, from OCR of the figure and alias matching: TRAF3, TRAF2, TRAF6

Caption: Schematic illustration of B-cell activating factor (BAFF) signaling pathway. It is initiated through binding of soluble BAFF trimer to BAFF receptor (BAFF-R), TNF receptor-associated factors (TRAFs), transmembrane activator and calcium modulator and cyclophilin ligand interactor (TACI) and B cell maturation antigen (BCMA). These interactions mediate downstream signaling through alternate and classical nuclear factor-κB (NF-κB) pathways
Paper: The BAFFling problem of B cell-activating factor in nonalcoholic fatty liver disease. Puneet Puri, et al. Hepatol Int. ;7(2):309-312. PMC4871813, F2
Pathway figure: Schematic illustration of B-cell activating factor (BAFF) signaling pathway
